Pathway figure: Illustration of the proposed biosynthetic pathway of Beta-ODAP biosynthesis (ChemDraw), adopted from [81]
Paper: The Potential of CRISPR/Cas9 to Circumvent the Risk Factor Neurotoxin β-N-oxalyl-L-α, β-diaminopropionic acid Limiting Wide Acceptance of the Underutilized Grass Pea (Lathyrus sativus L.). Abreham Bekele-Alemu, et al. Curr Issues Mol Biol. 2024 Sep;46(9). PMC11430654, F2

Caption: (A) Illustration of the proposed biosynthetic pathway of β-ODAP biosynthesis (ChemDraw), adopted from [81]. The product in brackets (Isoxazolin-5-one) is hypothetical and has not been detected in grass pea. BIA is β-(isoxazolin-5-on-2-yl) alanine), a precursor of L-DAPA (L- L-2,3-diaminopropionic acid, a final precursor of β-ODAP). The light green line indicated the formation of BIA from Isoxazolin-5-one and cysteine by the CAS enzyme at high sulfur. The blue line indicates the formation of BIA from Isoxazolin-5-one and O-Acetyl serine at low sulfur by CS enzyme. According to our conserved domain analysis, CAS is a bifunctional enzyme that may also act as CS. (B) Structural illustration of L-Glutamic acid analog that competes for AMPA receptor. The structures were drawn using ChemDraw 12.0
